A biochemical reaction

Equation:
2 Reduced ferredoxin + 2 H+ <=> Hydrogen + 2 Oxidized ferredoxin

Compounds:
- H+ (C00080, H)
- Reduced ferredoxin (C00138)
- Oxidized ferredoxin (C00139)
- Hydrogen (C00282, H2)

Name of this reaction: hydrogen:ferredoxin oxidoreductase
KEGG reaction R00019
Also called: reduced ferredoxin:H+ oxidoreductase

Enzymes:
- 1.99.1.2 Transferred to (EC 1.12.7.2)
- (EC 1.12.99.-)

Orthologs:
- ferredoxin hydrogenase (K00532)
- ferredoxin hydrogenase large subunit (K00533)
- ferredoxin hydrogenase small subunit (K00534)
- ferredoxin hydrogenase gamma subunit (K06441)
- F420-non-reducing hydrogenase large subunit (mvhA, vhuA, K14126)
- F420-non-reducing hydrogenase iron-sulfur subunit (mvhD, vhuD, K14127)
- F420-non-reducing hydrogenase small subunit (mvhG, vhuG, K14128)
- membrane-bound hydrogenase subunit alpha (mbhL, K18016)
- membrane-bound hydrogenase subunit beta (mbhK, K18017)
- membrane-bound hydrogenase subunit mbhJ (mbhJ, K18023)

Cross-references:
- RHEA: 17448
